Ligand: E2 (made or released through Cyp19a1)
Organism: Mus musculus

Receptors in cell-cell communication lists:
1. Esr1 (Estrogen receptor): listed by CellChatDB v2; Estradiol signalling; non-protein signaling
2. Esr2 (Estrogen receptor beta): listed by CellChatDB v2; Estradiol signalling; non-protein signaling
3. Gper1 (G protein-coupled estrogen receptor 1): listed by CellChatDB v2; Estradiol signalling; non-protein signaling
4. Nr1i2 (Nuclear receptor subfamily 1 group I member 2): listed by CellChatDB v2; Estradiol signalling; non-protein signaling